Curated chemical-gene interactions, Comparative Toxicogenomics Database
Organism: Homo sapiens

Interactions in context:
- the compound promotes the reaction [gamma-Aminobutyric Acid results in increased activity of [GABRA1 protein binds to GABRB2 protein binds to GABRG2 protein]] (PMID 15588619)

Compound: menthone (MeSH C019466)
